Possible Homo sapiens genes, matched automatically to the figure's text: ITGAM, PDGFRB, MPL, SPRED1, LIN28B, SOX17, EZH2, ATF4, DNMT3A, TET2, EZH1, GFI1

Caption: Various extrinsic and intrinsic regulators of embryonic and adult haematopoietic stem cell (HSC) self-renewal have been identified in mice and humans, however, our knowledge of the mechanism of HSC self-renewal remain incomplete. Factors that regulate HSC self-renewal in adult mice have been primarily studied in bone marrow HSCs, whereas factors that regulate HSC self-renewal in the mouse embryo have been mainly studied in fetal liver HSCs, except the platelet-derived growth factor (PDGF) pathway, which has been shown to regulate HSC differentiation only in the placenta. Our knowledge of the exact relationships between the various self-renewal factors is often lacking, although protein lin28 homolog B (Lin28b), the microRNA let-7 and high mobility group protein HMGIC (Hmga2) are known to participate in the same embryonic HSC self-renewal pathway. Multiple transcription factors including Sox17 and Atf4, as well as epigenetic regulators such as the polycomb repressive complex 2 component histone-lysine N-methyltransferase Ezh2, influence gene expression to promote HSC self-renewal in the mouse embryo. HSC self-renewal in adulthood is also regulated within the nucleus, including by the epigenetic regulatory molecules methylcytosine dioxygenase Tet2, DNA (cytosine-5)-methyltransferase 3A (Dnmt3a), the polycomb repressive complex 1 component Ezh1, and transcription factors including Gfi1 and Evi1, amongst others. CD117, Scf receptor Kit; Evi1, Ectropic virus integration site protein 1 homolog, histone-lysine N-methyltransferase MECOM; GPI-80, vanin 2; ITGAM, integrin αM; Lnk, SH2B adapter protein 3; Mpl, myeloproliferative leukemia protein, also known as thrombopoietin receptor; Pdgfb, platelet-derived growth factor subunit B; Pdgfrβ, platelet-derived growth factor receptor β; Scf, stem cell factor (also known as Kit ligand); Spred1, sprouty-related, EVH1-domain-containing protein 1; transcription factors, TFs.
Paper: Haematopoietic stem cell self-renewal in vivo and ex vivo. Adam C. Wilkinson, et al. Nat Rev Genet. ;21(9):541-554. PMC7894993, F2
Pathway figure: Extrinsic and intrinsic factors that regulate self-renewal in embryonic and adult haematopoiesis
